Caption: The initial hypothesis for a revised reaction scheme for the reductive PP of photosynthetic carbon reduction in C-3 plants. The hypothesis differs from the Calvin Pathway by the inclusion of new enzymes and reactions by octulose and arabinose phosphates and is tested by the results reported in this paper. The figure shows the distributions (for one cycle) of the coloured carbon of CO2 into traditional and proposed new intermediates of a modified Calvin Pathway
Paper: The metabolic significance of octulose phosphates in the photosynthetic carbon reduction cycle in spinach. John F. Williams, et al. Photosynth Res. 2006 Nov;90(2):125-148. PMC1779624, F2
Pathway figure: The initial hypothesis for a revised reaction scheme for the reductive PP of photosynthetic carbon reduction in C-3 plants
